Behenoyl-CoA (cpd16343) in ModelSEED biochemistry

formula C43H74N7O17P3S, charge -4, mass 1086.0; SMILES CCCCCCCCCCCCCCCCCCCCCC(=O)SCCNC(=O)CCNC(=O)[C@H](O)C(C)(C)COP(=O)([O-])OP(=O)([O-])OC[C@H]1O[C@@H](n2cnc3c(N)ncnc32)[C@H](O)[C@@H]1OP(=O)([O-])[O-]; InChIKey NDDZLVOCGALPLR-GNSUAQHMSA-J

Synonyms: Docosanoyl-CoA; behenoyl CoA; behenoyl-CoA(4-); behenoyl-coenzyme A(4-); docosanoyl-CoA; docosanoyl-coenzyme A(4-)

KEGG C16528; MetaCyc CPD-10279; ChEBI 65059

Formed in:
- H2O [inside] + ATP [inside] + Behenoyl-CoA [inside] => ADP [inside] + Phosphate [inside] + H+ [inside] + Behenoyl-CoA [outside] (rxn18900, EC 3.6.3.47)
- NADPH + H+ + (2E)-docosenoyl-CoA => NADP + Behenoyl-CoA (rxn19044, EC 1.3.1.-)
- ATP + CoA + Docosanoate <=> PPi + AMP + Behenoyl-CoA (rxn37324, EC 6.2.1.3)
- ATP [inside] + CoA [inside] + H+ [outside] + Docosanoate [outside] <=> PPi [inside] + AMP [inside] + H+ [inside] + Behenoyl-CoA [inside] (rxn53210)
Consumed in:
- H2O + Behenoyl-CoA => CoA + H+ + Docosanoate (rxn11719, EC 3.1.2.-)
- H+ + Malonyl-CoA + Behenoyl-CoA <=> CoA + CO2 + 3-oxo-lignoceroyl-CoA (rxn23559, EC 2.3.1.-)
- O2 + Behenoyl-CoA => H2O2 + (2E)-docosenoyl-CoA (rxn35686, EC 1.3.3.6)
- Glycerol-3-phosphate + Behenoyl-CoA <=> CoA + 1-lyso-docosanoyl-PA (rxn44092)
- O2 + Behenoyl-CoA + Reduced flavin <=> H2O + H+ + Flavin + 22-hydroxy-docosanoyl-CoA (rxn46984)
- Sphinganine + Behenoyl-CoA <=> CoA + H+ + N-docosanoylsphinganine (rxn50515)
- H+ + Behenoyl-CoA + oxidized [electron-transfer flavoprotein] <=> Reduced electron-transferring flavoprotein + (2E)-docosenoyl-CoA (rxn52425)
- Glycine + Behenoyl-CoA <=> CoA + H+ + N-docosanoylglycine (rxn52836)
- Phytosphingosine + Behenoyl-CoA <=> CoA + H+ + N-docosanoyl-(4R)-hydroxysphinganine (rxn55904)
- 3-Dehydrosphinganine + Behenoyl-CoA <=> CoA + H+ + N-docosanoyl-3-ketodihydrosphingosine (rxn56912)